ventricular trabecula myocardium morphogenesis enabled by rbx1 Drer
GO-CAM causal activity model. Organism: Danio rerio.
Gene products: rbx1

Steps, upstream to downstream:
1. activity of rbx1 [mutant phenotype: PMID 34363825]
   occurs in: endocardium [PMID 34363825]
   is causally upstream of or within step 2 (ventricular trabecula myocardium morphogenesis) [mutant phenotype: PMID 34363825]
2. ventricular trabecula myocardium morphogenesis
   occurs in: trabecular layer of ventricle [PMID 34363825]